Reaction: thaliandiol (MNXM13022) + NAD(P)H (MNXM162231) + O2 (MNXM735438) = NAD(P) (MNXM137) + Desaturated-Thalian-diols (MNXM17222) + 2 H2O (WATER)
Not balanced or not checked.
Compounds:
- thaliandiol (MNXM13022; chebi:73157), C30H46O*4, charge 0, SMILES [*]C1C2=C(C([*])C([*])[C@]2(C)[C@H](C)CC/C=C(\C)CCC=C(C)C)[C@@]2(C)CC[C@H](O)C(C)(C)[C@@H]2C1[*]
- NAD(P)H (MNXM162231; metacycM:NADH-P-OR-NOP), C21H26N7O14P2*, charge -2, SMILES [*]O[C@@H]1[C@H](O)[C@@H](COP(=O)([O-])OP(=O)([O-])OC[C@H]2O[C@@H](N3C=CCC(C(N)=O)=C3)[C@H](O)[C@@H]2O)O[C@H]1N1C=NC2=C1N=CN=C2N
- O2 (MNXM735438; chebi:15379), O2, charge 0, SMILES O=O
- NAD(P) (MNXM137; metacycM:NAD-P-OR-NOP), C21H25N7O14P2*, charge -1, SMILES [*]O[C@@H]1[C@H](O)[C@@H](COP(=O)([O-])OP(=O)([O-])OC[C@H]2O[C@@H]([N+]3=CC=CC(C(N)=O)=C3)[C@H](O)[C@@H]2O)O[C@H]1N1C=NC2=C(N)N=CN=C21
- Desaturated-Thalian-diols (MNXM17222; seedM:cpd26953), C30H44O*4, charge 0, SMILES [*]C1C2=C(C([*])C([*])[C@]2(C)[C@H](C)/C=C\C=C(/C)CCC=C(C)C)[C@@]2(C)CC[C@H](O)C(C)(C)[C@@H]2C1[*]
- H2O (WATER; mnx:WATER), H2O, charge 0, SMILES [H]O[H]

The same reaction in each source database:
- ModelSEED: O2 + H+ + NADH-P-OR-NOP + Thalian-diols = 2 H2O + Desaturated-Thalian-diols + NAD-P-OR-NOP

Names: RXN-9637.c; RXN-9637.r
EC numbers: 1.14.21.-
Source identifiers: ModelSEED rxn25723, ModelSEED rxn25724
MetaNetX MNXR177529
